MNXR153463: F420H2 oxidase

Reaction: 2 oxidized coenzyme F420-2 + 2 H2O = O2 + 2 Coenzyme ferredoxin 420-2 (reduced)
Not balanced or not checked.
Compounds:
- oxidized coenzyme F420-2 (MNXM1364226; chebi:57922), C29H31N5O18P, charge -5, SMILES C[C@H](OP(=O)([O-])OC[C@@H](O)[C@@H](O)[C@@H](O)CN1C2=CC(O)=CC=C2C=C2C(=O)[N-]C(=O)N=C21)C(=O)N[C@@H](CCC(=O)N[C@@H](CCC(=O)[O-])C(=O)[O-])C(=O)[O-]
- H2O (WATER; mnx:WATER), H2O, charge 0, SMILES [H]O[H]
- O2 (MNXM735438; chebi:15379), O2, charge 0, SMILES O=O
- Coenzyme ferredoxin 420-2 (reduced) (MNXM89983; biggM:f420_2h2)

The same reaction in each source database:
- ModelSEED rxn10514 (F420H2 oxidase; F4H2O): O2 + 2 coenzyme ferredoxin 420-2 (reduced) = 2 H2O + 2 coenzyme ferredoxin 420-2 (oxidized)
